Organism: Rattus norvegicus
Source: CORUM 5.0

Subunits:
- Actn2
- Grin1

Complex: Actn2-Grin1 complex